Thiamine metabolism in Nitrosomonas europaea
Subsystem of Canto-Encalada2022-FBA of simultaneous degradation of ammonia and pollutants (BioModels BIOMD0000001061), a genome-scale metabolic model of Nitrosomonas europaea. It holds 3 reactions and 3 genes.
The model assigns no subsystems; reactions are grouped by the KEGG pathway of their KEGG reaction, so a group may be only a fragment of its pathway.

- Glyceraldehyde 3-phosphate + H+ + Pyruvate → CO2 + 1-deoxy-D-xylulose 5-phosphate in the cytosol. 1-deoxy-D-xylulose 5-phosphate synthase (EC 2.2.1.7), encoded by ALW85_RS06030.
- 2-Methyl-4-amino-5-hydroxymethylpyrimidine diphosphate + 4-Methyl-5-(2-phosphoethyl)-thiazole + H+ → Diphosphate + Thiamin monophosphate in the cytosol. Thiamine-phosphate diphosphorylase (EC 2.5.1.3), encoded by ALW85_RS07455.
- ATP + Thiamin monophosphate → ADP + Thiamine diphosphate in the cytosol. Thiamine-phosphate kinase (EC 2.7.4.16), encoded by ALW85_RS13345.

Genes: ALW85_RS06030, ALW85_RS13345, ALW85_RS07455